Caption: Reactions involved in chromophore regeneration in rod and cone photoreceptors. Rod pigment regeneration is limited to the canonical pathway where RPE65 isomerises 11-cis-RAL from RE. Isomerization occurs independently of RPE65 in the cone specific pathway, involving the Müller glia. CRALBP is thought to be the primary 11-cis retinoid carrier in both pathways.
Paper: Enhancing Understanding of the Visual Cycle by Applying CRISPR/Cas9 Gene Editing in Zebrafish. Rebecca Ward, et al. Front Cell Dev Biol. 2018;6:37. PMC5904205, F1
Pathway figure: Reactions involved in chromophore regeneration in rod and cone photoreceptors
